# 4-hydroxy-tetrahydrodipicolinate synthase (Dihydrodipicolinate synthase, dapA, UniProt P0A6L2)

Organism: Escherichia coli K-12
EC: 4.3.3.7
Copies in the complex: 4

## Reactions catalysed
L-aspartic 4-semialdehyde + Pyruvic acid => Hydrogen Ion + Water + (2S,4S)-4-hydroxy-2,3,4,5-tetrahydrodipicolinate

## Regulation
L-Lysine inhibits (-) 4-hydroxy-tetrahydrodipicolinate synthase

## Function
Involved in catalytic activity. L-aspartate 4-semialdehyde + pyruvate = dihydrodipicolinate + 2 H(2)O.